Digalloyl trioleate (USAN)
KEGG drug D08905

Properties:
Formula: C68H106O12
Exact mass: 1114.7684
Mol weight: 1115.56

Efficacy:
Ultraviolet screen

Cross-references:
CAS: 17048-39-4
PubChem: 96025588
LigandBox: D08905
NIKKAJI: J1.567.193I
